Reaction: H2O + Arginine-4-nitroanilide <-> Arginine + 4-Nitroaniline (SABIO-RK)

Homo sapiens: cystinyl aminopeptidase (EC 3.4.11.3), LNPEP (Q9UIQ6). Source: Mutational analysis of the active site of human insulin-regulated aminopeptidase (PMID 11121108).
  - H2O + Arginine-4-nitroanilide => Arginine + 4-Nitroaniline; rate law Michaelis-Menten; recombinant; pH 7.4, 37 °C; Km(Arginine-4-nitroanilide) 0.000529 ± 0.000139 M, concentration(unknown compound) 0.025 mg/ml, Vmax 4.267e-08 ± 8e-09 M s^-1
Lactococcus lactis subsp. cremoris: bleomycin hydrolase (EC 3.4.22.40), pepC (Q04723). Source: Experimental evidence for the essential role of the C-terminal residue in the strict aminopeptidase activity of the thiol aminopeptidase PepC, a bacterial bleomycin hydrolase (PMID 9371686).
  - H2O + Arginine-4-nitroanilide => Arginine + 4-Nitroaniline; rate law Michaelis-Menten; recombinant; pH 6.5, 37 °C; kcat 7.41 ± 0.27 s^-1, concentration(unknown compound) 2e-07 M, Km(Arginine-4-nitroanilide) 0.00479 ± 0.00027 M
  - H2O + Arginine-4-nitroanilide => 4-Nitroaniline + Arginine; inhibited by E64
Streptococcus gordonii: aminopeptidase B (EC 3.4.11.6).
  - H2O + Arginine-4-nitroanilide => Arginine + 4-Nitroaniline; rate law Michaelis-Menten; pH 7.8, 37 °C; concentration(Arginine-4-nitroanilide) 2.5e-05 to 0.002 M, Km(Arginine-4-nitroanilide) 5.1e-05 M, Vmax 2.907e-07 mol/s, concentration(unknown compound) 3.4e-08 M